(GalNAc)1 (GlcNAc)3 (Man)4 (S)1 (Asn)1
KEGG glycan G04736

Properties:
  Mass: 1541.4 (Asn)
  Composition: (GalNAc)1 (GlcNAc)3 (Man)4 (S)1 (Asn)1

Cross-references:
  CCSD
  GlyTouCan: G98117HW
  JCGGDB: JCGG-STR000607
